One subsystem of Bordbar2011_TissueSpecific-Myocyte_MetablicNetwork (BioModels MODEL1111070002), a genome-scale metabolic model of Homo sapiens: 2 reactions and 4 genes.

1. glutaminase, mitochondrial, EC 1.4.1.13, 1.4.7.1, 3.5.1.2
   L-Glutamine + H2O → L-Glutamate + Ammonium  (mitochondrion)
   Genes: NM_014905.2 or NM_013267.2

2. 1-pyrroline-5-carboxylate dehydrogenase, mitochondrial, EC 1.2.1.88, 1.5.1.12
   1-Pyrroline-5-carboxylate + 2 H2O + NAD+ → L-Glutamate + H+ + NADH  (mitochondrion)
   Genes: NM_170726.1 or NM_003748.2

Genes: NM_014905.2, NM_013267.2, NM_170726.1, NM_003748.2

Subsystem: Glutamate metabolism